bdh2 (ZFIN:ZDB-GENE-050417-343)
GO-CAM causal activity model. Organism: Danio rerio.

Annotated activities:
- bdh2 acts causally upstream of or within hemoglobin biosynthetic process [PMID 26929344]
- bdh2 acts causally upstream of or within erythrocyte maturation [PMID 26929344]